Organism: Homo sapiens

Regulation collected from pathway and interaction resources:
1. AR (Androgen receptor) regulates transcription of [this gene product] [HTRIdb; PMID 20610535]
2. E2F1 (Transcription factor E2F1) induces transcription of [this gene product] [HTRI, HTRIdb, DoRothEA confidence D; PMID 12629508]
3. hsa-miR-125b targets the mRNA of [this gene product] [miRTarBase; PMID 26603571]

Intercellular roles and location: intracellular, transmembrane, transmembrane predicted

Target: LACTB
Identifier: P83111
Protein name: Serine beta-lactamase-like protein LACTB, mitochondrial